Tight Junctions, the Epithelial Barrier, and Toll-like Receptor-4 During Lung Injury
Tight Junctions, the Epithelial Barrier, and Toll-like Receptor-4 During Lung Injury. Nachiket M. Godbole, et al. Inflammation. ;45(6):2142-2162. PMC9649847, F1

Illustration of activated TLR4 signaling by recognition of pathogen- and damage-associated molecular patterns (PAMPs and DAMPs) present in the extracellular milieu and organization of TJ proteins at the apical surface of epithelial cells. While the expression and activity of TLR4 are increased, the disruption of TJ proteins and actin cytoskeleton leads to compromised barrier function during lung injury. An activated TLR4 forms a transmembrane complex upon binding to its ligand and is internalized in the cell. Hypothetically, the TLR4 complex may associate with TJs (A) or downstream TLR4-signaling and effector molecules (B) and affect the TJ assembly and compromise the epithelial barrier function. The circadian rhythm and yet unknown mechanisms could potentially regulate TLR4-signaling, TJ assembly, and barrier function. Intracellular co-receptors of TLR4-signaling pathway (MYD88, myeloid differentiation primary response 88, TIRAP, toll-interleukin 1 receptor [TIR] domain containing adaptor protein, TRAM, TRIF-related adaptor molecule, TRIF, TIR-domain-containing adaptor protein inducing interferon-β) are identified within the figure.

Text mining of the figure suggests these Homo sapiens genes: TLR4, CDH1, CLOCK, TIRAP, MYD88
